A biosynthetic gene cluster
Organism: Collariella virescens (NCBI taxon 1934374)
Biosynthetic class: NRPS, Type I
Locus: KF496217.1
Annotation: completeness unknown, quality questionable.

Genes, in cluster order
- ctg1_orf000000
- ctg1_orf00001
- ctg1_orf0002. predicted role: biosynthetic, additional
- ctg1_orf003. predicted role: biosynthetic, additional; domains Pyr_redox_2
- ctg1_orf04
- ctg1_orf5. predicted role: transport; domains p450
- ctg1_orf6. predicted role: biosynthetic, additional; domains GST_N_3, GST_C
- ctg1_orf7
- ctg1_orf8
- ctg1_orf9
- ctg1_orf10. predicted role: biosynthetic; domain order PCP - Condensation_DCL - AMP-binding - PCP - Condensation_LCL - PKS_PP
- ctg1_orf11. predicted role: biosynthetic, additional; domains p450
- ctg1_orf12. predicted role: biosynthetic, additional; domain order Aminotran_1_2
- ctg1_orf13
- ctg1_orforf14

Assembly line
Module Unk01 on ctg1_orf10 (NRPS type1): adenylation selecting tryptophan

References: PMID 24123808, doi:10.1002/hlca.19700530521, doi:10.1016/j.ejphar.2021.174459

This cluster makes chaetocin (MIBiG BGC0000321).

Compounds
- chaetocin: C30H28N6O6S4, 696.0953 Da; SMILES CN1C(=O)C23CC4(C(N2C(=O)C1(SS3)CO)NC5=CC=CC=C54)C67CC89C(=O)N(C(C(=O)N8C6NC1=CC=CC=C71)(SS9)CO)C; bioactivity: inhibitor at 0.8 micromolar, cytotoxic at 1.0 micromolar, antibacterial at 0.01 µg/mL; database ids pubchem:161591